Automatic matches of the figure's words to Homo sapiens gene names (unchecked): TNFSF11, IL23A, TGFB2, VEGFC, VEGFB, VEGFD, PGF, IL6, CSF1, IFNG, IL12B, IL1B, VEGFA, IL12A, TGFB3, TGFB1, IL27, TNFRSF11A

Caption: The major mechanisms of IL-27-induced suppression of arthritic inflammation shown in the figure are derived from multiple studies described in the main text. IL-27 acts on APCs and decreases the production of pro-inflammatory cytokines- IL-1β, IL-6 and IL-23. IL-27 can directly inhibit Th17 differentiation as well as indirectly inhibit Th17 response by increasing Th1 (IFN-γ) response. Furthermore, IL-27 can increase Treg and IL-10 production, and thereby alter Th17/Treg ratio in favor of immune regulation. IL-27 acts on fibroblasts and other cell types and inhibits the production of MMPs and VEGF, leading to reduced angiogenesis. In addition, IL-27 decreases the production of RANKL from T cells and other cells, and inhibits RANKL/RANK pathway of osteoclast generation. The outcome of these actions of IL-27 is reduced arthritic inflammation. (Induction is shown as a green upward arrow, while inhibition or blockade is shown as a ‘T’. A direct influence is shown as straight line arrow, whereas an indirect influence is shown as a dashed line arrow. APCs, antigen presenting cells; MMPs, matrix metalloproteases; RANK, receptor activator for nuclear factor κB; RANKL, RANK ligand; and VEGF, vascular endothelial growth factor. (*) indicates similar direction of change in all cytokines or bone mediators indicated therein.)
Paper: IL-27-induced modulation of autoimmunity and its therapeutic potential. Rakeshchandra R. Meka, et al. Autoimmun Rev. ;14(12):1131-1141. PMC4628569, Figure 4
Pathway figure: IL-27-induced modulation of autoimmunity and its therapeutic potential
